RHEA:63720: losartan + UDP-alpha-D-glucuronate = losartan-2-N-beta-D-glucuronide + UDP

Left side:
- losartan [losartan(1−)]: CHEBI:149504; formula C22H22ClN6O, charge -1; SMILES CCCCc1nc(Cl)c(CO)n1Cc1ccc(-c2ccccc2-c2nnn[n-]2)cc1
- UDP-alpha-D-glucuronate [UDP-α-D-glucuronate(3−)]: CHEBI:58052; formula C15H19N2O18P2, charge -3; SMILES O=C([O-])[C@H]1O[C@H](OP(=O)([O-])OP(=O)([O-])OC[C@H]2O[C@@H](n3ccc(=O)[nH]c3=O)[C@H](O)[C@@H]2O)[C@H](O)[C@@H](O)[C@@H]1O
Right side:
- losartan-2-N-beta-D-glucuronide [losartan-2-N-β-D-glucuronide(1−)]: CHEBI:149507; formula C28H30ClN6O7, charge -1; SMILES CCCCc1nc(Cl)c(CO)n1Cc1ccc(-c2ccccc2-c2nnn([C@@H]3O[C@H](C(=O)[O-])[C@@H](O)[C@H](O)[C@H]3O)n2)cc1
- UDP [UDP(3−)]: CHEBI:58223; formula C9H11N2O12P2, charge -3; SMILES O=c1ccn([C@@H]2O[C@H](COP(=O)([O-])OP(=O)([O-])[O-])[C@@H](O)[C@H]2O)c(=O)[nH]1
Reaction SMILES (left to right): CCCCC1=NC(Cl)=C(CO)N1CC1=CC=C(C2=CC=CC=C2C2=NN=N[N-]2)C=C1.O=C1C=CN([C@@H]2O[C@H](COP(=O)([O-])OP(=O)([O-])O[C@H]3O[C@H](C(=O)[O-])[C@@H](O)[C@H](O)[C@H]3O)[C@@H](O)[C@H]2O)C(=O)N1>>CCCCC1=NC(Cl)=C(CO)N1CC1=CC=C(C2=CC=CC=C2C2=NN([C@@H]3O[C@H](C(=O)[O-])[C@@H](O)[C@H](O)[C@H]3O)N=N2)C=C1.O=C1C=CN([C@@H]2O[C@H](COP(=O)([O-])OP(=O)([O-])[O-])[C@@H](O)[C@H]2O)C(=O)N1
Status: approved, chemically balanced.
Gene Ontology function: GO:0015020 glucuronosyltransferase activity
Specific form of: glucuronate acceptor + UDP-alpha-D-glucuronate = acceptor beta-D-glucuronoside + UDP + H(+) (RHEA:21032)

Enzymes curated in Swiss-Prot (8 proteins, 3 organisms):
- Homo sapiens (Human): UGT2B7, UDP-glucuronosyltransferase 2B7 (P16662; physiological direction left-to-right; experimental; PMID:18674515); UGT1A1, UDP-glucuronosyltransferase 1A1 (P22309; physiological direction left-to-right; experimental; PMID:18674515); UGT1A3, UDP-glucuronosyltransferase 1A3 (P35503; physiological direction left-to-right; experimental; PMID:18674515); UGT1A10, UDP-glucuronosyltransferase 1A10 (Q9HAW8; physiological direction left-to-right; experimental; PMID:18674515)
- Mus musculus (Mouse): Ugt1a1, UDP-glucuronosyltransferase 1A1 (Q63886; physiological direction left-to-right; by similarity)
- Rattus norvegicus (Rat): Ugt2b7, UDP-glucuronosyltransferase 2B7 (Q62789; physiological direction left-to-right; by similarity); Ugt1a1, UDP-glucuronosyltransferase 1A1 (Q64550; physiological direction left-to-right; by similarity); Ugt1a3, UDP-glucuronosyltransferase 1A3 (Q64637; physiological direction left-to-right; by similarity)

Literature: PMID:18674515
